A glycan

## Properties
* Mass: 673.6 (Ser/Thr)
* Composition: (Gal)2 (GalNAc)1 (LFuc)1 (Ser/Thr)1

## Classification
* Blood groups and carbohydrate antigens [br08110.html] > ABO blood group
* Glycan epitopes [br08111.html]

Name of this glycan: (Gal)2 (GalNAc)1 (LFuc)1 (Ser/Thr)1
KEGG glycan G10799

## Cross-references
* CCSD
* GlyTouCan: G88313DY
* JCGGDB: JCGG-STR030667
